microRNA: hsa-miR-122-3p
Species: Homo sapiens
Database: DIANA-TarBase

Experimentally supported targets (24):
- DNAJA1 (DnaJ heat shock protein family (Hsp40) member A1)
- RAPH1 (Ras association (RalGDS/AF-6) and pleckstrin homology domains 1)
- RIC1 (RIC1 partner of RAB6A GEF complex)
- BACH1 (BTB domain and CNC homolog 1)
- SRSF2 (serine and arginine rich splicing factor 2)
- EPHA2 (EPH receptor A2)
- IRF9 (interferon regulatory factor 9)
- KPNA1 (karyopherin subunit alpha 1)
- ATIC (5-aminoimidazole-4-carboxamide ribonucleotide formyltransferase/IMP cyclohydrolase)
- NAMPTP1 (nicotinamide phosphoribosyltransferase pseudogene 1)
- H1-5 (H1.5 linker histone, cluster member)
- TNFRSF10B (TNF receptor superfamily member 10b)
- INSIG1 (insulin induced gene 1)
- MAT2A (methionine adenosyltransferase 2A)
- SYNE3 (spectrin repeat containing nuclear envelope family member 3)
- ARF6 (ARF GTPase 6)
- LRIG1 (leucine rich repeats and immunoglobulin like domains 1)
- TRIP12 (thyroid hormone receptor interactor 12)
- IL1R1 (interleukin 1 receptor type 1)
- RPL4 (ribosomal protein L4)
- GSK3B (glycogen synthase kinase 3 beta)
- SQSTM1 (sequestosome 1)
- EVI5L (ecotropic viral integration site 5 like)
- RNF24 (ring finger protein 24)
